VPS16 (SGD:S000005966)
GO-CAM causal activity model. Organism: Saccharomyces cerevisiae S288C.

Annotated activities:
- VPS16 acts in Golgi to endosome transport [mutant phenotype: PMID 11422941]
- VPS16 acts in protein targeting to vacuole [mutant phenotype: PMID 9362071]
- VPS16 acts in vacuole fusion, non-autophagic [direct assay: PMID 10944212]
- VPS16 acts in vacuole organization [mutant phenotype: PMID 9362071]
- VPS16 acts in regulation of SNARE complex assembly [direct assay: PMID 18385512]
- VPS16 acts in obsolete vesicle tethering [direct assay: PMID 27307091]
- VPS16 acts in late endosome to vacuole transport [mutant phenotype: PMID 11422941]
Other statements:
- VPS16 (contributes to phosphatidylinositol binding) [direct assay: PMID 16601699]
- VPS16 (located in fungal-type vacuole membrane) [direct assay: PMID 10944212]
- VPS16 (part of CORVET complex) [direct assay: PMID 17488625]
- VPS16 (part of HOPS complex) [physical interaction: PMID 10944212]